Roquefortine C + [Reduced NADPH---hemoprotein reductase] + Oxygen <=> N1-Hydroxy-roquefortine C + [Oxidized NADPH---hemoprotein reductase] + H2O
KEGG reaction R12444

[Equation]
Roquefortine C + [Reduced NADPH---hemoprotein reductase] + Oxygen <=> N1-Hydroxy-roquefortine C + [Oxidized NADPH---hemoprotein reductase] + H2O

[Compounds]
  H2O (C00001, H2O)
  Oxygen (C00007, O2)
  [Reduced NADPH---hemoprotein reductase] (C03024)
  [Oxidized NADPH---hemoprotein reductase] (C03161)
  Roquefortine C (C22165, C22H23N5O2)
  N1-Hydroxy-roquefortine C (C22169, C22H23N5O3)

[Substrate-product pairs]
  Roquefortine C / N1-Hydroxy-roquefortine C (RC03548)

[Pathways]
  Staurosporine biosynthesis (map00404)
  Biosynthesis of secondary metabolites (map01110)

[Enzymes]
  (EC 1.14.14.-)

[Orthologs]
  mycotoxins biosynthesis FAD-dependent monooxygenase (ROQM, K23890)

[Comment]
  flavin-dependent monooxygenase
